Reaction: Uracil (MNXM1368457) + DNA-containing-a-Apyrimidinic-Sites (MNXM728959) = a uracil in DNA (MNXM726996) + H2O (WATER)
Mass and charge balanced.
Compounds:
- Uracil (MNXM1368457; seedM:cpd00092), C4H4N2O2, charge 0, SMILES O=C1CC=NC(=O)N1
- DNA-containing-a-Apyrimidinic-Sites (MNXM728959; seedM:cpd26906), C5H8O10P2*2, charge -2, SMILES [*]OP(=O)([O-])OC[C@H]1O[C@@H](O)C[C@@H]1OP(=O)([O-])O[*]
- a uracil in DNA (MNXM726996; metacycM:DNA-with-Uracils), C9H10N2O11P2*2, charge -2, SMILES [*]OP(=O)([O-])OC[C@H]1O[C@@H](N2C=CC(=O)NC2=O)C[C@@H]1OP(=O)([O-])O[*]
- H2O (WATER; mnx:WATER), H2O, charge 0, SMILES [H]O[H]

The same reaction in each source database:
- ModelSEED: H2O + DNA-with-Uracils = Uracil + DNA-containing-a-Apyrimidinic-Sites

Names: uracil-DNA glycosylase
EC numbers: 3.2.2.27 (uracil-DNA glycosylase)
Source identifiers: ModelSEED rxn44916
MetaNetX MNXR185999
